(2S)-2-[5-amino-1-(beta-D-ribosyl)imidazole-4-carboxamido]succinate (cpd39310) in ModelSEED biochemistry

formula C13H16N4O9, charge -2; SMILES Nc1c(C(=O)N[C@@H](CC(=O)[O-])C(=O)[O-])ncn1[C@@H]1O[C@H](CO)[C@@H](O)[C@H]1O; InChIKey XNKLTOHYNRQCLJ-ZZZDFHIKSA-L

Synonyms: 5-amino-4-imidazole-N-succinocarboxamide riboside

ChEBI 167466

Formed in:
- H2O [inside] + ATP [inside] + (2S)-2-[5-amino-1-(beta-D-ribosyl)imidazole-4-carboxamido]succinate [inside] => ADP [inside] + Phosphate [inside] + H+ [inside] + (2S)-2-[5-amino-1-(beta-D-ribosyl)imidazole-4-carboxamido]succinate [outside] (rxn56158)